CLB2 (SGD:S000006323)
Organism: Saccharomyces cerevisiae S288C
Type: Gene Ontology causal activity model

Annotated activities:
- CLB2 has cyclin-dependent protein serine/threonine kinase regulator activity; input CDC28 [mutant phenotype: PMID 1731251]
- CLB2 acts in G2/M transition of mitotic cell cycle [mutant phenotype: PMID 8455600]
- CLB2 acts in regulation of mitotic spindle elongation [mutant phenotype: PMID 23468650]
- CLB2 acts in positive regulation of mitotic spindle pole body separation [genetic interaction: PMID 1387566]
- CLB2 has protein binding; input MCK1 [physical interaction: PMID 22918234]
Other statements:
- CLB2 (located in cellular bud neck) [direct assay: PMID 12972503]
- CLB2 (located in cytoplasm) [mutant phenotype: PMID 11171327]
- CLB2 (located in nucleus) [direct assay: PMID 11171327]
- CLB2 (located in spindle pole body) [direct assay: PMID 12972503]
- CLB2 (located in spindle) [direct assay: PMID 12972503]